Target: GAS1+PTCH2
Organism: Homo sapiens
Identifier: complex of P54826_Q9Y6C5

Regulation collected from pathway and interaction resources:
- Signalling regulators without a cited paper, each acts on GAS1+PTCH2: SHH [CellPhoneDB]

Intercellular roles and location: adhesion, cell adhesion, cell surface, plasma membrane, receptor, transmembrane